cadmium transport I

Organism: Arabidopsis thaliana
Source: AraCyc 15.0

Identifier: PWY-6213
Pathway class: Transport
Evidence: experimental
References: PMID 15013746

Summary:
Heavy metal transporters are involved acquisition and compartmentation, metal absorption and detoxication. In food crops and economically important plants the excess accumulation of heavy metals is a severe problem and affects yields. On the other hand plants are used to remove excess metal contamination from soils in a process called bioremediation [PMID 15013746]. This pathway describes the transporter involved in the transport of Cd2+.

Reaction steps:
1. Cd2+ [in] + H2O [in] + ATP [in] => Cd2+ [out] + ADP [in] + phosphate [in] + H+ [in] (EC 3.6.3.3; 3.6.3.3-RXN; location: extracellular space to cytosol)
   enzyme: cadmium/zinc-transporting ATPase, encoded by HMA3; evidence: experimental, PMID 15013746
   enzyme: Cd2+-exporting ATPase, encoded by AT4G30110.1, AT2G19110.1, AT4G30120.1; evidence: computational

Genes (3): HMA3, HMA2, HMA4
